Organism: Albidiferax ferrireducens (strain ATCC BAA-621 / DSM 15236 / T118) (Rhodoferax ferrireducens)

Sub-pathway: UDP from UMP (UMPK route)
Step 1 of 1: Uridylate kinase, gene pyrH (Rfer_1991), UniProt Q21WY7, EC 2.7.4.22
  UMP + ATP = UDP + ADP [RHEA:24400]
  Regulation: Inhibited by UTP.
  Location: Cytoplasm
  Evidence for the pathway: by sequence model

Sub-pathway: CTP from UDP
Step 2 of 2: CTP synthase, gene pyrG (Rfer_2648), UniProt Q21V39, EC 6.3.4.2
  UTP + L-glutamine + ATP + H2O = CTP + L-glutamate + ADP + phosphate + 2 H(+) [RHEA:26426]
  L-glutamine + H2O = L-glutamate + NH4(+) [RHEA:15889]
  UTP + NH4(+) + ATP = CTP + ADP + phosphate + 2 H(+) [RHEA:16597]
  Regulation: Allosterically activated by GTP, when glutamine is the substrate; GTP has no effect on the reaction when ammonia is the substrate. The allosteric effector GTP functions by stabilizing the protein conformation that binds the tetrahedral intermediate(s) formed during glutamine hydrolysis. Inhibited by the product CTP, via allosteric rather than competitive inhibition.
  Function: Catalyzes the ATP-dependent amination of UTP to CTP with either L-glutamine or ammonia as the source of nitrogen. Regulates intracellular CTP levels through interactions with the four ribonucleotide triphosphates.
  Evidence for the pathway: by sequence model

Pathway: CTP biosynthesis via de novo pathway (pyrimidine metabolism) in Albidiferax ferrireducens (strain ATCC BAA-621 / DSM 15236 / T118) (Rhodoferax ferrireducens).
